Relations of Homo sapiens CCDC124 in Comparative Toxicogenomics Database, through Pathway Commons

CCDC124 is affected by Bisphenol B [PMID 34186270]; CH-223191 [PMID 28655636]; Delta(9)-tetrahydrocannabinol [PMID 29691375]; aristolochic acid A [PMID 33212167]; beauvericin [PMID 29203277]; bisphenol A [PMID 25047013, 25181051, 31601247, 32145629]; bisphenol F [PMID 34186270]; caffeine [PMID 31195006, 35688186]; cyclosporin A [PMID 25562108]; ivermectin [PMID 32959892]; ribonucleotide; sodium arsenite [PMID 30528433]; valproic acid [PMID 23179753, 29154799].